palmitoleate biosynthesis II (plants and bacteria)

Source: MetaCyc pathway diagram

Identifier: PWY-5366

Processes:
1. a palmitoyl-[acp] + O2 + 2 H+ + 2 a reduced ferredoxin [iron-sulfur] cluster => a palmitoleoyl-[acp] + 2 H2O + 2 an oxidized ferredoxin [iron-sulfur] cluster
   catalysed by: acyl-[acyl-carrier-protein] 9-desaturase [plastid]; acyl-[acyl-carrier-protein] 9-desaturase; catalase + stearoyl-[acp] 9-desaturase (needs or is activated by binuclear non-heme iron cluster [plastid])
2. a palmitoleoyl-[acp] + H2O => palmitoleate + H+ + acyl-carrier protein
   catalysed by: TesA; acyl-[acp] thioesterase [plastid]
